# Precocious puberty
KEGG disease H00937
Category: Endocrine and metabolic disease

Precocious puberty has been classically defined as the onset of secondary sexual characteristics in girls younger than 8 years old and in boys younger than 9 and a half years old. Central precocious puberty (CEPREPU) refers to a gonadotropin-dependent type which results from premature activation of the hypothalamic-pituitary-gonadal axis (HPG). CEPREPU is much more frequent in girls than in boys (up to 20:1 ratio). Recently, kisspeptin receptor (KISS1R) and its ligand, kisspeptin, were revealed as major gatekeepers of puberty onset. Mutations of the KISS1R gene were described in patients with impaired pubertal development. On the other hand, it has been reported that heterozygous mutations of the LHCGR gene cause gonadotropin-independent precocious puberty in males, but have no detectable effects on prepubertal or postpubertal females.

## Genes
* (CEPREPU) KISS1R (KISS1 receptor)
* (FMPP) LHCGR (luteinizing hormone/choriogonadotropin receptor)

## Pathways
* Neuroactive ligand-receptor interaction (hsa04080)
* Prolactin signaling pathway (hsa04917)
* cAMP signaling pathway (hsa04024)
* Ovarian steroidogenesis (hsa04913)
* Calcium signaling pathway (hsa04020)
* GnRH secretion (hsa04929)

## Networks
* KISS1-GnRH-LH/FSH-E2 signaling (nt06323)

## Subgroups
* Central precocious puberty
* Familial male-limited precocious puberty

## Classification
* Human diseases in ICD-11 classification > 05 Endocrine, nutritional or metabolic diseases > Endocrine diseases > Disorders of the pituitary hormone system > 5A60  Hyperfunction of pituitary gland
* Human diseases in ICD-11 classification > 05 Endocrine, nutritional or metabolic diseases > Endocrine diseases > Certain disorders of puberty > 5A92  Peripheral precocious puberty
* Pathway-based classification of diseases > Endocrine system > nt06323  KISS1-GnRH-LH/FSH-E2 signaling

## Cross-references
* ICD-11: 5A92 5A60.3
* ICD-10: E22.8 E30.1
* MeSH: D011629 C562787 C536961
* OMIM: 176400 176410

## References
* Teles MG et al. New genetic factors implicated in human GnRH-dependent precocious puberty: the role of kisspeptin system. Mol Cell Endocrinol 346:84-90 (2011) doi:10.1016/j.mce.2011.05.019
* Segaloff DL. Diseases associated with mutations of the human lutropin receptor. Prog Mol Biol Transl Sci 89:97-114 (2009) doi:10.1016/S1877-1173(09)89004-2
* Bertelloni S and Mul D. Treatment of central precocious puberty by GnRH analogs: long-term outcome in men. Asian J Androl 10:525-34 (2008) PMID:18478155 [drug]
